MNXR132150: acetate--CoA ligase

Reaction: D-alanine + ATP + CoA = diphosphate + D-Alanyl-CoA + AMP
Not balanced or not checked.
EC numbers: 6.2.1.1 (acetate--CoA ligase)

The same reaction in each source database:
- SABIO-RK 13579: ATP + Coenzyme A + D-Alanine = Diphosphate + AMP + D-Alanyl-CoA
